Relations of Homo sapiens NDUFB3 in Recon X, through Pathway Commons
Pathway Commons derived these pairs by rule from the database's reactions. Any PMIDs belong to those reactions, and may not test the pair.

NDUFB3 catalyses a step that follows the step catalysed by ABAT [PMID 2925663, 7721088, 8155713, 8269919, 8786138, 9417993 and 1 more]; ALDH1B1 [PMID 7180843, 10453733, 11047755, 19185523, 19185524]; ALDH2 [PMID 7180843, 10453733, 11047755, 19185523, 19185524]; ALDH3A2 [PMID 7180843, 10453733, 11047755, 19185523, 19185524]; ALDH7A1 [PMID 7180843, 10453733, 11047755, 19185523, 19185524]; ALDH9A1 [PMID 7180843, 10453733, 11047755, 19185523, 19185524]; CFAP410 [PMID 340460, 2115809, 2923620, 3338458, 7180843, 8401296 and 8 more]; COQ3 [PMID 1965190, 7180843, 7380842, 10777520, 11051212, 19185523 and 1 more]; ENTPD1 [PMID 3081514, 7180843, 19185523, 19185524]; ENTPD3 [PMID 3081514, 7180843, 19185523, 19185524]; ENTPD8 [PMID 3081514, 7180843, 19185523, 19185524]; LEFTY1 [PMID 3597357, 7180843, 9214289, 19185523, 19185524]; MARK1 [PMID 340460, 2115809, 2923620, 3338458, 7180843, 8401296 and 8 more]; PFKL [PMID 340460, 2115809, 2923620, 3338458, 7180843, 8401296 and 8 more]; PFKM [PMID 340460, 2115809, 2923620, 3338458, 7180843, 8401296 and 8 more]; PFKP [PMID 340460, 2115809, 2923620, 3338458, 7180843, 8401296 and 8 more]; PYCR1 [PMID 3597357, 7180843, 9214289, 19185523, 19185524]; PYCR2 [PMID 3597357, 7180843, 9214289, 19185523, 19185524]; PYCR3 [PMID 3597357, 7180843, 9214289, 19185523, 19185524]; VNN1 [PMID 7180843, 10453733, 11047755, 19185523, 19185524]; VNN2 [PMID 7180843, 10453733, 11047755, 19185523, 19185524]; VNN3P [PMID 7180843, 10453733, 11047755, 19185523, 19185524].
NDUFB3 catalyses a step that precedes the step catalysed by ABAT [PMID 2925663, 7721088, 8155713, 8269919, 8786138, 9417993 and 1 more]; ALDH1B1 [PMID 7180843, 10453733, 11047755, 19185523, 19185524]; ALDH2 [PMID 7180843, 10453733, 11047755, 19185523, 19185524]; ALDH3A2 [PMID 7180843, 10453733, 11047755, 19185523, 19185524]; ALDH7A1 [PMID 7180843, 10453733, 11047755, 19185523, 19185524]; ALDH9A1 [PMID 7180843, 10453733, 11047755, 19185523, 19185524]; CFAP410 [PMID 340460, 2115809, 2923620, 3338458, 7180843, 8401296 and 8 more]; ENTPD1 [PMID 3081514, 7180843, 19185523, 19185524]; ENTPD3 [PMID 3081514, 7180843, 19185523, 19185524]; ENTPD8 [PMID 3081514, 7180843, 19185523, 19185524]; LEFTY1 [PMID 3597357, 7180843, 9214289, 19185523, 19185524]; MARK1 [PMID 340460, 2115809, 2923620, 3338458, 7180843, 8401296 and 8 more]; PFKL [PMID 340460, 2115809, 2923620, 3338458, 7180843, 8401296 and 8 more]; PFKM [PMID 340460, 2115809, 2923620, 3338458, 7180843, 8401296 and 8 more]; PFKP [PMID 340460, 2115809, 2923620, 3338458, 7180843, 8401296 and 8 more]; PYCR1 [PMID 3597357, 7180843, 9214289, 19185523, 19185524]; PYCR2 [PMID 3597357, 7180843, 9214289, 19185523, 19185524]; PYCR3 [PMID 3597357, 7180843, 9214289, 19185523, 19185524]; VNN1 [PMID 7180843, 10453733, 11047755, 19185523, 19185524]; VNN2 [PMID 7180843, 10453733, 11047755, 19185523, 19185524]; VNN3P [PMID 7180843, 10453733, 11047755, 19185523, 19185524].
NDUFB3 controls consumption of 4-Aminobutanoate [PMID 2925663, 8155713, 8269919, 8786138, 9417993]; 4-ammoniobutanal [PMID 2925663, 8155713, 8269919, 8786138, 9417993]; coenzyme Q10 [PMID 7180843, 9878551, 11695836, 12231006, 12837546, 14741580 and 5 more].
NDUFB3 controls production of 4-Aminobutanoate [PMID 2925663, 8155713, 8269919, 8786138, 9417993]; 4-ammoniobutanal [PMID 2925663, 8155713, 8269919, 8786138, 9417993]; ubiquinol-10 [PMID 7180843, 19185523, 19185524].
NDUFB3 is in a complex with NDUFA1 [PMID 12611891, 14681455, 16756485, 16828051, 24344204, 30030361]; NDUFA10 [PMID 12611891, 14681455, 16756485, 16828051, 24344204, 30030361]; NDUFA11 [PMID 12611891, 14681455, 16756485, 16828051, 24344204, 30030361]; NDUFA12 [PMID 12611891, 14681455, 16756485, 16828051, 24344204, 30030361]; NDUFA13 [PMID 12611891, 14681455, 16756485, 16828051, 24344204, 30030361]; NDUFA2 [PMID 12611891, 14681455, 16756485, 16828051, 24344204, 30030361]; NDUFA3 [PMID 12611891, 14681455, 16756485, 16828051, 24344204, 30030361]; NDUFA4 [PMID 12611891, 15317750]; NDUFA5 [PMID 12611891, 14681455, 16756485, 16828051, 24344204, 30030361]; NDUFA6 [PMID 12611891, 14681455, 16756485, 16828051, 24344204, 30030361]; NDUFA7 [PMID 12611891, 14681455, 16756485, 16828051, 24344204, 30030361]; NDUFA8 [PMID 12611891, 14681455, 16756485, 16828051, 24344204, 30030361]; NDUFA9 [PMID 12611891, 14681455, 16756485, 16828051, 24344204, 30030361]; NDUFAB1 [PMID 12611891, 14681455, 15317750, 16756485, 16828051, 24344204 and 1 more]; NDUFB1 [PMID 12611891, 14681455, 15317750, 16756485, 16828051, 24344204 and 1 more]; NDUFB10 [PMID 12611891, 14681455, 15317750, 16756485, 16828051, 24344204 and 1 more]; NDUFB2 [PMID 12611891, 14681455, 15317750, 16756485, 16828051, 24344204 and 1 more]; NDUFB4 [PMID 12611891, 14681455, 15317750, 16756485, 16828051, 24344204 and 1 more]; NDUFB5 [PMID 12611891, 14681455, 15317750, 16756485, 16828051, 24344204 and 1 more]; NDUFB6 [PMID 12611891, 14681455, 15317750, 16756485, 16828051, 24344204 and 1 more]; NDUFB7 [PMID 12611891, 14681455, 15317750, 16756485, 16828051, 24344204 and 1 more]; NDUFB8 [PMID 12611891, 14681455, 15317750, 16756485, 16828051, 24344204 and 1 more]; NDUFB9 [PMID 12611891, 14681455, 15317750, 16756485, 16828051, 24344204 and 1 more]; NDUFC1 [PMID 12611891, 14681455, 16756485, 16828051, 24344204, 30030361]; NDUFC2 [PMID 12611891, 14681455, 15317750, 16756485, 16828051, 24344204 and 1 more].
NDUFB3 is in a complex with NDUFS1 [PMID 12611891, 14681455, 16756485, 16828051, 24344204, 30030361]; NDUFS2 [PMID 12611891, 14681455, 16756485, 16828051, 24344204, 30030361]; NDUFS3 [PMID 12611891, 14681455, 16756485, 16828051, 24344204, 30030361]; NDUFS4 [PMID 12611891, 14681455, 16756485, 16828051, 24344204, 30030361]; NDUFS5 [PMID 12611891, 14681455, 16756485, 16828051, 24344204, 30030361]; NDUFS6 [PMID 12611891, 14681455, 16756485, 16828051, 24344204, 30030361]; NDUFS7 [PMID 12611891, 14681455, 16756485, 16828051, 24344204, 30030361]; NDUFS8 [PMID 12611891, 14681455, 16756485, 16828051, 24344204, 30030361]; NDUFV1 [PMID 12611891, 14681455, 16756485, 16828051, 24344204, 30030361]; NDUFV2 [PMID 12611891, 14681455, 16756485, 16828051, 24344204, 30030361]; NDUFV3 [PMID 12611891, 14681455, 16756485, 16828051, 24344204, 30030361]; TUSC3.